Organism: Mus musculus
Source: iPTMnet
Note: the organism is that of the substrates

Substrates (phosphorylation sites) (2):
- Eml4 (echinoderm microtubule associated protein like 4): S144 (UniProt); PMID 21183079
- Stat3 (signal transducer and activator of transcription 3): S727 (UniProt); PMID 11553624

Enzyme: NEK6
